# aseR regulon

Organism: Bacillus subtilis subsp. subtilis str. 168
Source: Abasy Atlas

Repressed targets (4):
- BSU05343, pseudo: weak evidence
- ydfA (BSU05340), arsenic pump protein: weak evidence
- BSU05344, pseudo: weak evidence
- aseR (BSU05330), ArsR family transcriptional regulator: weak evidence

Regulator gene: BSU05330, transcriptional regulator (metals sensing ArsR-SmtB repressors family)
